Left side:
- kaempferol [kaempferol oxoanion]: CHEBI:58573; formula C15H9O6, charge -1; SMILES O=c1c([O-])c(-c2ccc(O)cc2)oc2cc(O)cc(O)c12
- UDP-beta-L-rhamnose [UDP-β-L-rhamnose(2−)]: CHEBI:83836; formula C15H22N2O16P2, charge -2; SMILES C[C@@H]1O[C@H](OP(=O)([O-])OP(=O)([O-])OC[C@H]2O[C@@H](n3ccc(=O)[nH]c3=O)[C@H](O)[C@@H]2O)[C@H](O)[C@H](O)[C@H]1O
Right side:
- kaempferol 3-O-alpha-L-rhamnoside [afzelin(1−)]: CHEBI:144433; formula C21H19O10, charge -1; SMILES C[C@@H]1O[C@@H](Oc2c(-c3ccc(O)cc3)oc3cc([O-])cc(O)c3c2=O)[C@H](O)[C@H](O)[C@H]1O
- UDP [UDP(3−)]: CHEBI:58223; formula C9H11N2O12P2, charge -3; SMILES O=c1ccn([C@@H]2O[C@H](COP(=O)([O-])OP(=O)([O-])[O-])[C@@H](O)[C@H]2O)c(=O)[nH]1
- H(+) [hydron]: CHEBI:15378; formula H, charge 1; SMILES [H+]
Reaction SMILES (left to right): O=C1C([O-])=C(C2=CC=C(O)C=C2)OC2=C1C(O)=CC(O)=C2.C[C@@H]1O[C@H](OP(=O)([O-])OP(=O)([O-])OC[C@H]2O[C@@H](N3C=CC(=O)NC3=O)[C@H](O)[C@@H]2O)[C@H](O)[C@H](O)[C@H]1O>>C[C@@H]1O[C@@H](OC2=C(C3=CC=C(O)C=C3)OC3=C(C2=O)C(O)=CC([O-])=C3)[C@H](O)[C@H](O)[C@H]1O.O=C1C=CN([C@@H]2O[C@H](COP(=O)([O-])OP(=O)([O-])[O-])[C@@H](O)[C@H]2O)C(=O)N1.[H+]
Status: approved, chemically balanced.

Enzymes curated in Swiss-Prot (1 proteins, 1 organisms):
- Arabidopsis thaliana (Mouse-ear cress): UGT78D1, Flavonol-3-O-rhamnosyltransferase (Q9S9P6; physiological direction left-to-right; experimental; PMID:12900416, PMID:23549747)

Literature: PMID:12900416, PMID:29967287

These participants make up RHEA:61164: kaempferol + UDP-beta-L-rhamnose = kaempferol 3-O-alpha-L-rhamnoside + UDP + H(+)
Cross-references: MetaCyc RXN1F-474; KEGG R09802
